Relations of Homo sapiens PARP11 in Comparative Toxicogenomics Database, through Pathway Commons
This database curates links between chemicals and genes. Its gene-to-gene pairs are inferred by rule, often only because both genes are linked to the same chemical, so the cited papers may not show a direct effect.

PARP11 has its expression controlled by NOG [PMID 27188386].
PARP11 is affected by 2,3,7,8-tetrachlorodibenzodioxine [PMID 29704546]; 4,4'-sulfonyldiphenol [PMID 31601247]; Arsenic [PMID 25304211]; CH-223191 [PMID 29704546]; acrolein [PMID 32845096]; aristolochic acid A [PMID 33212167]; benzo[a]pyrene [PMID 27901495]; benzo[e]pyrene [PMID 30157460]; bisphenol A [PMID 25181051, 30816183, 36232920]; butanal [PMID 26079696]; cisplatin [PMID 27392435]; copper(II) sulfate [PMID 19549813]; cyclosporin A [PMID 25562108]; dorsomorphin [PMID 27188386]; lead(0) [PMID 28903495]; methapyrilene [PMID 30157460]; methyl methanesulfonate [PMID 23649840]; methylmercury chloride [PMID 28001369]; nickel atom [PMID 24768652, 25583101]; ozone [PMID 32845096]; silicon dioxide [PMID 25351596]; sodium arsenite [PMID 28589171, 34032870]; valproic acid [PMID 17963808, 23179753, 25979313, 26272509, 27188386, 28001369 and 2 more].